MNXR161462: Phospholipid: diacylglycerol acyltransferase (16:1(9Z)/14:0/16:0)

Reaction: 1,2-Diacyl-sn-glycerol(16:1(9Z)/14:0) + Phosphatidylethanolamine(18:0/16:0) = Triacylglycerol (16:1(9Z)/14:0/16:0) + 1-octadecanoyl-sn-glycero-3-phosphoethanolamine
Not balanced or not checked.
Compounds:
- 1,2-Diacyl-sn-glycerol(16:1(9Z)/14:0) (MNXM1091519; biggM:12dgr1619Z140)
- Phosphatidylethanolamine(18:0/16:0) (MNXM1093867; biggM:pe180160)
- Triacylglycerol (16:1(9Z)/14:0/16:0) (MNXM1094186; biggM:tag1619Z140160)
- 1-octadecanoyl-sn-glycero-3-phosphoethanolamine (MNXM722840; chebi:75036), C23H48NO7P, charge 0, SMILES CCCCCCCCCCCCCCCCCC(=O)OC[C@@H](O)COP(=O)([O-])OCC[NH3+]

The same reaction in each source database:
- BiGG PLDAGAT_HDE_MYRS_PALM_PE_12_c (Phospholipid: diacylglycerol acyltransferase (16:1(9Z)/14:0/16:0)): 1-Acyl-sn-glycero-3-phosphoethanolamine (n-C18:0) + Triacylglycerol (16:1(9Z)/14:0/16:0) = 1,2-Diacyl-sn-glycerol(16:1(9Z)/14:0) + Phosphatidylethanolamine(18:0/16:0)
